Kinetic measurements of one enzymatic reaction
Lactuca sativa: L-ascorbate peroxidase (EC 1.11.1.11). Source: Membrane barriers and Mehler-peroxidase reaction limit the ascorbate available for violaxanthin de-epoxidase activity in intact chloroplasts (PMID 24311066).
  - forward direction; tissue leaf; rate law Michaelis-Menten; 25 °C; Km(L-Ascorbate) 0.00036 M, concentration(L-Ascorbate) 0.0001 to 0.01 M, concentration(H2O2) 0.0005 M
  - forward direction; tissue leaf; rate law Michaelis-Menten; 25 °C; Km(L-Ascorbate) 0.00024 M, concentration(L-Ascorbate) 0.0001 to 0.01 M, concentration(H2O2) 5e-05 M
Oryza sativa: L-ascorbate peroxidase (EC 1.11.1.11), APX1 (Q10N21). Source: Purification and characterization of two ascorbate peroxidases of rice (Oryza sativa L.) expressed in Escherichia coli (PMID 15685422).
  - forward direction; rate law Michaelis-Menten; recombinant; pH 6, 22 °C; Vmax 0.25 M s^-1 g^-1, Km(L-Ascorbate) 0.004 M, concentration(H2O2) 0.0003 M, concentration(L-Ascorbate) 4e-05 to 0.001 M
  - forward direction; rate law Michaelis-Menten; recombinant; pH 6, 22 °C; Vmax 0.01667 M s^-1 g^-1, Km(H2O2) 0.0003 M, concentration(L-Ascorbate) 0.0004 M, concentration(H2O2) 2e-05 to 0.0006 M
Oryza sativa: L-ascorbate peroxidase (EC 1.11.1.11), APX2 (Q9FE01). Source: Purification and characterization of two ascorbate peroxidases of rice (Oryza sativa L.) expressed in Escherichia coli (PMID 15685422).
  - forward direction; tissue root; rate law Michaelis-Menten; recombinant; pH 6, 22 °C; concentration(L-Ascorbate) 4e-05 to 0.001 M, Km(L-Ascorbate) 0.001 M, concentration(H2O2) 0.0003 M, Vmax 0.3333 M s^-1 g^-1
  - forward direction; tissue root; rate law Michaelis-Menten; recombinant; pH 6, 22 °C; concentration(H2O2) 2e-05 to 0.0006 M, concentration(L-Ascorbate) 0.0004 M, Vmax 0.05 M s^-1 g^-1, Km(H2O2) 0.0007 M
Spinacia oleracea: L-ascorbate peroxidase (EC 1.11.1.11). Source: Molecular characterization and physiological role of a glyoxysome-bound ascorbate peroxidase from spinach (PMID 9516999).
  - forward direction; tissue cotyledon; rate law Michaelis-Menten; pH 7, 32 °C; concentration(H2O2) 0.0001 M, concentration(L-Ascorbate) 0.0001 to 0.0005 M, Km(L-Ascorbate) 0.00182 ± 5e-05 M
  - forward direction; tissue cotyledon; rate law Michaelis-Menten; recombinant; pH 7, 32 °C; Km(L-Ascorbate) 0.00189 ± 5e-05 M, concentration(L-Ascorbate) 0.0001 to 0.0005 M, concentration(H2O2) 0.0001 M
  - forward direction; tissue cotyledon; rate law Michaelis-Menten; pH 7, 32 °C; concentration(L-Ascorbate) 0.0004 M, concentration(H2O2) 2e-05 to 0.00035 M, Km(H2O2) 8e-05 ± 5.3e-06 M
  - forward direction; tissue cotyledon; rate law Michaelis-Menten; recombinant; pH 7, 32 °C; Km(H2O2) 7.4e-05 ± 4e-06 M, concentration(L-Ascorbate) 0.0004 M, concentration(H2O2) 2e-05 to 0.00035 M

Reaction: L-Ascorbate + H2O2 <-> 2 H2O + L-Dehydroascorbate (SABIO-RK)